A lipid-related gene of Saccharomyces cerevisiae S288c (LIPID MAPS Proteome Database).

EC Number: 6.2.1.3
Biophysicochemical Properties: Temperature dependence: Optimum temperature is 25 degrees Celsius.;
Biophysicochemical Properties: Temperature dependence: Optimum temperature is 25 degrees Celsius.;
Catalytic Activity: ATP + a long-chain fatty acid + CoA = AMP + diphosphate + an acyl-CoA.
Cofactor: Name=Mg(2+); Xref=ChEBI:CHEBI:18420; Evidence= ;
Cofactor: Name=Mg(2+); Xref=ChEBI:CHEBI:18420; Evidence={ECO:0000250};
Function: Esterification, concomitant with transport, of endogenous long-chain fatty acids into metabolically active CoA thioesters for subsequent degradation or incorporation into phospholipids. Preferentially acts on C9:0-C13:0 fatty acids although C7:0-C17:0 fatty acids are tolerated.
Similarity: Belongs to the ATP-dependent AMP-binding enzyme family
Similarity: Belongs to the ATP-dependent AMP-binding enzyme family. {ECO:0000305}.
Subcellular Location: Cytoplasm. Mitochondrion. Note=The FAM1-1 mutant is imported in the mitochondria.
KEGG pathways: beta-Oxidation, acyl-CoA synthesis; Fatty acid biosynthesis; Fatty acid degradation; Fatty acid metabolism; Metabolic pathways; Peroxisome
BioCyc pathways: 6-gingerol analog biosynthesis; docosahexanoate biosynthesis I; docosahexanoate biosynthesis II; fatty acid activation; fatty acid beta-oxidation (peroxisome); fatty acid beta-oxidation (peroxisome, yeast); fatty acid oxidation (non-cyclic)
Reactome pathways: alpha-linolenic acid (ALA) metabolism; alpha-linolenic (omega3) and linoleic (omega6) acid metabolism; Fatty acid, triacylglycerol, and ketone body metabolism; Fatty Acyl-CoA Biosynthesis; Linoleic acid (LA) metabolism; Metabolism; Metabolism of lipids and lipoproteins; PPARA activates gene expression; Regulation of lipid metabolism by Peroxisome proliferator-activated receptor alpha (PPARalpha); Synthesis of very long-chain fatty acyl-CoAs; Triglyceride Biosynthesis
GO function: ATP binding (IEA); long-chain fatty acid-CoA ligase activity (IDA); medium-chain fatty acid-CoA ligase activity (IDA); very long-chain fatty acid-CoA ligase activity (IGI)
GO process: fatty acid beta-oxidation (IMP); fatty-acyl-CoA transport (IGI); long-chain fatty acid metabolic process (IMP); peroxisomal long-chain fatty acid import (IGI); very long-chain fatty acid catabolic process (IGI)
GO component: mitochondrion (IEA); peroxisome (IDA)
Domains: AMP-binding, conserved site; AMP-dependent synthetase/ligase

Name of this entry: FAA2, medium-chain fatty acid-CoA ligase FAA2 (Saccharomyces cerevisiae S288c).